Possible Homo sapiens genes, matched automatically to the figure's text: TSC2, TSC1, MTOR, EIF4E

Caption: Insulin activates protein synthesis by the PI3K pathway, which involves the activation of PKB/Akt. However, the effects of PE are mediated through the classical MAPK pathway and results presented in this study indicate that ERK1/2 activity is required to activate protein synthesis and mTOR signalling. It is probable that a kinase downstream of ERK, such as p90RSK, phosphorylates TSC2, alleviating its inhibition of Rheb. This results in the activation of the mTOR pathway and S6 kinases and the inhibition of 4E-BP1 activity; both of these events activate protein synthesis. The Mnks also contribute to the activation of protein synthesis by PE, probably through the phosphorylation of eIF4E and perhaps of other substrates.
Paper: Activation of protein synthesis in cardiomyocytes by the hypertrophic agent phenylephrine requires the activation of ERK and involves phosphorylation of tuberous sclerosis complex 2 (TSC2). Mark Rolfe, et al. Biochem J. 2005 Jun 15;388(Pt 3):973-984. PMC1183479, Figure 8
Pathway figure: Activation of protein synthesis in cardiomyocytes by the hypertrophic agent phenylephrine requires the activation of ERK and involves phosphorylation of tuberous sclerosis complex 2 (TSC2)
